LYPD5: pathway-derived functional interactions
Reactome functional interaction network. Organism: Homo sapiens.

- LYPD5 is acted on by [catalysis] GPLD1.